Organism: Burkholderia pseudomallei K96243
Source: RegPrecise 3
Regulator type: Transcription factor
Size: 6 genes in 2 operons
Method: comparative genomics reconstruction; positions are relative to the first gene's start codon

Regulated operons:
Operon PF01810
  Site: ATCCCGTACCG-(13)-AAACTGTATCG-(0)-GTACTGTACAG-(8)-CACTACACTCA at -110 (score 18.8)
  PF01810 (BPSS0050): Transporter, LysE family
Operon BMA1950-PF00892-aspB-COG251 (TdcF)-COG384 (PhzF)
  Site: CAACTGTACCG-(13)-CGATTGTACCG-(0)-TTACTGTGCCG-(8)-GATTACAGTTT at -138 (score 19.1)
  BMA1950 (BPSL1085): Riboflavin-specific deaminase
  PF00892 (BPSL1084): Permease of the drug/metabolite transporter (DMT) superfamily
  aspB (BPSL1083): Aspartate aminotransferase (AspB-4) (EC 2.6.1.1)
  COG251 (TdcF) (BPSL1082): Endoribonuclease, L-PSP family
  COG384 (PhzF) (BPSL1081): Phenazine biosynthesis protein PhzF like

Regulon: BPSL1086 regulon
Biological process: Metabolite transport
Regulator family: GntR/MocR
Regulator locus tag: BPSL1086
Regulog: BPSL1086 - Burkholderia
